Organism: Pseudomonas aeruginosa PAO1
Location: Cytoplasmic
General function: cellular response to amino acid starvation
Specific function: protein binding

Gene Ontology
Function: protein binding
Process: cellular response to amino acid starvation

Protein: stringent starvation protein A (sspA, PA4428); also called pog; ssp